UMP biosynthesis via salvage pathway in Clostridium botulinum (strain Langeland / NCTC 10281 / Type F)

Class: Pyrimidine metabolism

Sub-pathway: UMP from uracil
Step 1 of 1: Uracil phosphoribosyltransferase, gene upp (CLI_0200), UniProt A7G9P8, EC 2.4.2.9
  UMP + diphosphate = 5-phospho-alpha-D-ribose 1-diphosphate + uracil [RHEA:13017]
  Cofactors: Mg(2+)
  Regulation: Allosterically activated by GTP.
  Evidence for the pathway: by sequence model

Sub-pathway: UMP from uridine
Step 1 of 1: Uridine kinase, gene udk (CLI_2617), UniProt A7GGE1, EC 2.7.1.48
  uridine + ATP = UMP + ADP + H(+) [RHEA:16825]
  cytidine + ATP = CMP + ADP + H(+) [RHEA:24674]
  Location: Cytoplasm
  Evidence for the pathway: by sequence model
